Candidate Homo sapiens genes, from OCR of the figure and alias matching: LAT, ATM, BCR, SYK, LYN, TRAF6, XIAP, LBP, MT-CO2, LTA, LTB

Caption: Red boxes are proteins encoded for by DEGs, with reduced expression following sPIF treatment, as identified by STRING analysis, based on P adjusted values (Padj = 5.5 x 10−7).
Paper: Interaction of preimplantation factor with the global bovine endometrial transcriptome. Ruth E. Wonfor, et al. PLoS One. 2020;15(12):e0242874. PMC7721156, F3
Pathway figure: Interaction of preimplantation factor with the global bovine endometrial transcriptome
